1-16:0-2-18:3-digalactosyldiacylglycerol (cpd25073) in ModelSEED biochemistry

formula C49H86O15, charge 0, mass 914.0; SMILES CC/C=C\C/C=C\C/C=C\CCCCCCCC(=O)O[C@H](COC(=O)CCCCCCCCCCCCCCC)CO[C@@H]1O[C@H](CO[C@@H]2O[C@H](CO)[C@H](O)[C@H](O)[C@H]2O)[C@H](O)[C@H](O)[C@H]1O; InChIKey WVWINZZVFAFVMJ-HZDSJJKASA-N

Synonyms: 1-hexadecanoyl-2-(9Z,12Z,15Z-octadecatrienoyl)-3-O-[alpha-D-galactosyl-(1->6)-O-beta-D-galactosyl]-sn-glycerol; 16:0-18:3-DGDG

MetaCyc CPD-8164

Formed in:
- 1-16:0-2-18:2-digalactosyldiacylglycerol <=> 2 H+ + 1-16:0-2-18:3-digalactosyldiacylglycerol (rxn24863, EC 1.14.99.-)
- UDP-galactose + 1-(9Z-octadecenoyl)-2-hexadecanoyl-3-O-beta-D-galactosyl-sn-glycerol <=> UDP + 5 H+ + 1-16:0-2-18:3-digalactosyldiacylglycerol (rxn38915, EC 2.4.1.241)
- UDP-galactose + 1-(9Z-octadecenoyl)-2-(7Z-hexadecenoyl)-3-O-beta-D-galactosyl-sn-glycerol, <=> UDP + 3 H+ + 1-16:0-2-18:3-digalactosyldiacylglycerol (rxn38920, EC 2.4.1.241)
- UDP-galactose + H+ + 1-(9Z,12Z-octadecadienoyl)-2-(7Z,10Z-hexadecadienoyl)-3-O-beta-D-galactosyl-sn-glycerol <=> UDP + 1-16:0-2-18:3-digalactosyldiacylglycerol (rxn38925, EC 2.4.1.241)
- UDP-galactose + 1-(9Z,12Z-octadecadienoyl)-2-hexadecanoyl-3-O-beta-D-galactosyl-sn-glycerol <=> UDP + 3 H+ + 1-16:0-2-18:3-digalactosyldiacylglycerol (rxn38934, EC 2.4.1.241)
- UDP-galactose + 1-(9Z,12Z,15Z-octadecatrienoyl)-2-hexadecanoyl-3-O-beta-D-galactosyl-sn-glycerol <=> UDP + H+ + 1-16:0-2-18:3-digalactosyldiacylglycerol (rxn38938, EC 2.4.1.241)
- UDP-galactose + 1-(9Z,12Z-octadecadienoyl)-2-(7Z-hexadecenoyl)-3-O-beta-D-galactosyl-sn-glycerol <=> UDP + H+ + 1-16:0-2-18:3-digalactosyldiacylglycerol (rxn38943, EC 2.4.1.241)
- UDP-galactose + H+ + 1-(9Z,12Z,15Z-octadecatrienoyl)-2-(7Z-hexadecenoyl)-3-O-beta-D-galactosyl-sn-glycerol <=> UDP + 1-16:0-2-18:3-digalactosyldiacylglycerol (rxn38948, EC 2.4.1.241)
- UDP-galactose + 1-(9Z-octadecenoyl)-2-(7Z,10Z-hexadecadienoyl)-3-O-beta-D-galactosyl-sn-glycerol <=> UDP + H+ + 1-16:0-2-18:3-digalactosyldiacylglycerol (rxn38953, EC 2.4.1.241)
- UDP-galactose + 3 H+ + 1-(9Z,12Z,15Z-octadecatrienoyl)-2-(7Z,10Z-hexadecadienoyl)-3-O-beta-D-galactosyl-sn-glycerol <=> UDP + 1-16:0-2-18:3-digalactosyldiacylglycerol (rxn38958, EC 2.4.1.241)
- UDP-galactose + H+ + 1-(9Z-octadecenoyl)-2-(7Z,10Z,13Z-hexadecatrienoyl)-3-O-beta-D-galactosyl-sn-glycerol <=> UDP + 1-16:0-2-18:3-digalactosyldiacylglycerol (rxn38963, EC 2.4.1.241)
- UDP-galactose + 3 H+ + 1-(9Z,12Z-octadecadienoyl)-2-(7Z,10Z,13Z-hexadecatrienoyl)-3-O-beta-D-galactosyl-sn-glycerol <=> UDP + 1-16:0-2-18:3-digalactosyldiacylglycerol (rxn38968, EC 2.4.1.241)
- O2 + 2 H+ + 1-16:0-2-18:2-digalactosyldiacylglycerol + 2 Reduced-ferredoxins <=> 2 H2O + 1-16:0-2-18:3-digalactosyldiacylglycerol + 2 Oxidized-ferredoxins (rxn48371)
Consumed in:
- UDP + 1-16:0-2-18:3-digalactosyldiacylglycerol => UDP-galactose + 5 H+ + 1-(9Z,12Z,15Z-octadecatrienoyl)-2-(7Z,10Z,13Z-hexadecatrienoyl)-3-O-beta-D-galactosyl-sn-glycerol (rxn38930, EC 2.4.1.241)